lman2la (ZFIN:ZDB-GENE-040715-4)
Organism: Danio rerio
Type: Gene Ontology causal activity model

Annotated activities:
- lman2la acts causally upstream of or within mechanosensory lateral line system development [mutant phenotype: PMID 18712783]